Membrane-bound lytic murein transglycosylase F (mltF, b2558, UniProt P0AGC5); also called Murein lyase F

Organism: Escherichia coli K-12 MG1655
EC: 4.2.2.n1
Location: Cell outer membrane; Peripheral membrane protein.
General function: Involved in carbon-oxygen lyase activity, acting on polysaccharides
Specific function: Murein-degrading enzyme that degrades murein glycan strands and insoluble, high-molecular weight murein sacculi, with the concomitant formation of a 1,6-anhydromuramoyl product. Lytic transglycosylases (LTs) play an integral role in the metabolism of the peptidoglycan (PG) sacculus. Their lytic action creates space within the PG sacculus to allow for its expansion as well as for the insertion of various structures such as secretion systems and flagella

Reactions
two linked disacharide tetrapeptide and tripeptide murein units (uncrosslinked, middle of chain) => N-Acetyl-D-glucosamine(anhydrous)N-Acetylmuramyl-tripeptide + N-Acetyl-D-glucosamine(anhydrous)N-Acetylmuramyl-tetrapeptide
two linked disacharide tripeptide murein units (uncrosslinked, middle of chain) => 2 N-Acetyl-D-glucosamine(anhydrous)N-Acetylmuramyl-tripeptide
two linked disacharide tetrapeptide murein units (uncrosslinked, middle of chain) => 2 N-Acetyl-D-glucosamine(anhydrous)N-Acetylmuramyl-tetrapeptide
three disacharide linked murein units (tetrapeptide crosslinked tetrapeptide (A2pm->D-ala), one uncrosslinked tetrapaptide) (middle of chain) => N-Acetyl-D-glucosamine(anhydrous)N-Acetylmuramyl-tetrapeptide + two disacharide linked murein units, tetrapeptide corsslinked tetrapeptide (A2pm->D-ala) (middle of chain)

Metabolites
N-Acetyl-D-glucosamine(anhydrous)N-Acetylmuramyl-tetrapeptide; N-Acetyl-D-glucosamine(anhydrous)N-Acetylmuramyl-tripeptide

Gene Ontology
Component: cell part; membrane; outer membrane-bounded periplasmic space; periplasmic space
Function: catalytic activity; lytic transglycosylase activity; transferase activity; transferase activity, transferring glycosyl groups; transporter activity
Process: aminoglycan metabolic process; carbohydrate metabolic process; establishment of localization; glycosaminoglycan metabolic process; metabolic process; peptidoglycan metabolic process; polysaccharide metabolic process; primary metabolic process; transport

References
PMID 9278503, PMID 16738553, PMID 8203016, PMID 1602968, PMID 2659070, PMID 18234673, PMID 17468031